EEF1D (eukaryotic translation elongation factor 1 delta)
Homo sapiens, PhosphoSitePlus regulatory sites

Protein type: Translation; Translation elongation
UniProt: P29692

Modified sites with a known effect (2):
- S133 phosphorylation: APQTQHVsPMRQVEP | function: phosphorylation | PMID 12551973
- S499 phosphorylation: APQTQHVsPMRQVEP | process: transcription, inhibited | PMID 33521052
